Operon: yqfQ to ispH operon
Species: Bacillus subtilis 168
Database: SubtiWiki

Genes in order:
1. yqfQ (BSU_25150): unknown
2. ispH (BSU_25160): (E)-4-hydroxy-3-methylbut-2-enyl diphosphate reductase

Sigma factor: sigK
